Heterotrimeric GPCR signaling pathway (through_G alpha s_ACs_PKA_BRaf_and_ERKcascade)(canonical) ( GPCR signaling (G alpha s, PKA and ERK) )

Organism: Homo sapiens
Source: INOH (Pathway Commons 12) MI0019626; GO: adenylate cyclase-activating G protein-coupled receptor signaling pathway (GO:0007189)

PMID: 11752597

Sub-pathways:
- G alpha s GDP-GTP exchange signaling ( GPCR signaling (G alpha s, PKA and ERK) ) (followed by: )
- PKA activation signaling ( GPCR signaling (G alpha s, PKA and ERK) )
- Negative regulation of heterotrimeric GPCR signaling pathway (through G alpha s) ( GPCR signaling (G alpha s, PKA and ERK) )
- ERK cascade ( GPCR signaling (G alpha s, PKA and ERK) )
- B-Raf activation signaling ( GPCR signaling (G alpha s, PKA and ERK) )
- Negative regulation of (G alpha GDP-GTP exchange signaling) ( GPCR signaling (G alpha s, PKA and ERK) )

Steps, following the curated links (steps without a link are placed after those that make their inputs):

Step 1: Dissociation
Inputs: GPCR:G proteins {form 1} [plasma membrane]
Outputs: GPCR [integral component of plasma membrane] + G alpha s_GTP [plasma membrane] + G beta:G gamma [plasma membrane]
Where:
  GPCR:G proteins {form 1} = complex of GPCR, G alpha s_GTP:(G beta:G gamma)
  GPCR: any of FZD2, DRD2, SMO, GRM8, AGTR2, ADORA1, FZD3, DRD3, FZD6, CXCR2, CXCR1, FZD7, DRD5, DRD4, GRM2, GRM6, AGTR1, GRM4, GRM3, GRM7, FZD10, FZD9, FZD1, DRD1, GRM1, FZD4, FZD8, GRM5, ADORA2B, ADORA2A, FZD5
  G alpha s_GTP:(G beta:G gamma) = complex of G alpha s_GTP, G beta:G gamma
  G alpha s_GTP = complex of GTP, G alpha s
  G alpha s: any of GNAS
  G beta:G gamma = complex of G beta, G gamma
  G beta: any of GNB5, GNB3
  G gamma: any of GNGT2
PMID: 14734786

Step 2: Binding
Inputs: GPCR ligand [extracellular] + GPCR [integral component of plasma membrane]
Outputs: GPCR ligand:GPCR [plasma membrane]
Where:
  GPCR ligand: any of IFNG, IFNB1, IFNA17, IFNA14, IFNA5, IFNA21, IFNA7, IFNA10, INHBA, IFNA1, PDGFA, FGF10, CGA, IFNA2, IL16, CCK, KNG1, VEGFD, SST, WNT1, IL10, WNT11, AGT, BMP7, BDNF, SCT, GIP, FGF5, BMP15, FGF6, IL15, TNFSF10, CD86, DLL4, TNF, LTA, FGF7, AREG, CD80, LIF, EDN3, WNT7B, EREG, WNT3A, WNT3, GAST, TRH, NRG4, MLN, IGF2, WNT8B, WNT2B, IL6, FGF1, GDF3, NRG1, IL7, FGF3, LEP, TAC1, WNT9B, WNT9A, WNT7A, WNT4, GDF6, INS, FGF23, NODAL, NPY, FGF20, WNT10B, MSTN, JAG2, FGF9, IL3, PYY, HBEGF, WNT10A, FGF21, POMC, FASLG, AVP, GAL, OXT, KITLG, IL11, IHH, THPO, EDN2, TXLNA, INHBE, NPPA, IL13, VEGFC, VEGFB, IL18, VEGFA, GDF7, GNRH1, CSF3, BMP8B, NGF, TGFB1, TGFA, EGF, FGF19, NDP, GDF10, INHBC, PDGFB, CSF2, IGF1, IFNA16, IFNA4, IFNA6, BMP3, BMP4, BMP2, PRLH, IFNW1, WNT6, FGF18, BTC, DLL1, JAG1, FGF22, WNT5B, WNT8A, DLL3, TGFB2, DBI, FGF17, WNT16, GRP, GDNF, IL17A, GDF5, FGF14, FGF11, FGF13, IFNA8, NTF4, HGF, DHH, FGF16, NRG2, EDN1, CALCB, PPY, WNT5A, GHRH, VIP, GCG, CD40LG, BMP10, GDF11, IL12B, WNT2, IL12A, CXCL8, CALCA, FGF2, INHBB, NTF3, GH1, PRL, SHH, NRG3, TAC3, LHB, FSHB, TSHB, TGFB3, IL5, IL4, INHA, FGF4, BMP6, BMP5, GDF2, IL9, GDF9, CRH, FGF8, EPO, IL1B, IL1A
  GPCR ligand:GPCR = complex of GPCR, GPCR ligand
PMID: 14734786

Step 3: Binding
Inputs: G alpha s_GDP + G beta:G gamma
Outputs: G alpha s_GDP:(G beta:G gamma)
Location: plasma membrane
Where:
  G alpha s_GDP = complex of G alpha s, GDP
  G alpha s_GDP:(G beta:G gamma) = complex of G beta:G gamma, G alpha s_GDP
PMID: 14734786

Genes (sub-pathways included) (273): ADCY1, ADCY10, ADCY2, ADCY3, ADCY4, ADCY5, ADCY6, ADCY7, ADCY8, ADCY9, ADORA1, ADORA2A, ADORA2B, AGT, AGTR1, AGTR2, AREG, AVP, BDNF, BMP10, BMP15, BMP2, BMP3, BMP4, BMP5, BMP6, BMP7, BMP8B, BRAF, BTC, CALCA, CALCB, CBL, CBLB, CBLC, CCK, CD40LG, CD80, CD86, CGA, CRH, CRKL, CSF2, CSF3, CXCL8, CXCR1, CXCR2, DBI, DHH, DLL1, DLL3, DLL4, DRD1, DRD2, DRD3, DRD4, DRD5, EDN1, EDN2, EDN3, EGF, EPO, EREG, FASLG, FGF1, FGF10, FGF11, FGF13, FGF14, FGF16, FGF17, FGF18, FGF19, FGF2, FGF20, FGF21, FGF22, FGF23, FGF3, FGF4, FGF5, FGF6, FGF7, FGF8, FGF9, FSHB, FZD1, FZD10, FZD2, FZD3, FZD4, FZD5, FZD6, FZD7, FZD8, FZD9, GAL, GAST, GCG, GDF10, GDF11, GDF2, GDF3, GDF5, GDF6, GDF7, GDF9, GDNF, GH1, GHRH, GIP, GNAI1, GNAI2, GNAS, GNB3, GNB5, GNGT2, GNRH1, GRM1, GRM2, GRM3, GRM4, GRM5, GRM6, GRM7, GRM8, GRP, HBEGF, HGF, IFNA1, IFNA10, IFNA14, IFNA16, IFNA17, IFNA2, IFNA21, IFNA4, IFNA5, IFNA6, IFNA7, IFNA8, IFNB1, IFNG, IFNW1, IGF1, IGF2, IHH, IL10, IL11, IL12A, IL12B, IL13, IL15, IL16, IL17A, IL18, IL1A, IL1B, IL3, IL4, IL5, IL6, IL7, IL9, INHA, INHBA, INHBB, INHBC, INHBE, INS, JAG1, JAG2, KITLG, KNG1, LEP, LHB, LIF, LTA, MAP2K1, MAP2K2, MAPK1, MAPK3, MLN, MSTN, NDP, NGF, NODAL, NPPA, NPY, NRG1, NRG2, NRG3, NRG4, NTF3, NTF4, OXT, PDGFA, PDGFB, POMC, PPY, PRKACA, PRKACB, PRKACG, PRKAR1A, PRKAR1B, PRKAR2A, PRKAR2B, PRL, PRLH, PYY, RAP1A, RAP1B, RAPGEF1, RGS1, RGS10, RGS11, RGS12, RGS13, RGS14, RGS16, RGS17, RGS18, RGS19, RGS2, RGS20, RGS3, RGS4, RGS5, RGS6, RGS7, RGS8, RGS9, SCT, SHH, SMO, SRC, SST, TAC1, TAC3, TGFA, TGFB1, TGFB2, TGFB3, THPO, TNF, TNFSF10, TRH, TSHB, TXLNA, VEGFA, VEGFB, VEGFC, VEGFD, VIP, WNT1, WNT10A, WNT10B, WNT11, WNT16, WNT2, WNT2B, WNT3, WNT3A, WNT4, WNT5A, WNT5B, WNT6, WNT7A, WNT7B, WNT8A, WNT8B, WNT9A, WNT9B
Drosophila melanogaster genes: Dsor1, Pka-C1, rl
Caenorhabditis elegans genes: mek-2, mpk-1